# tyrosine-protein kinase TXK
KEGG ortholog K08016
Symbol: TXK, RLK
EC: 2.7.10.2

Pathways
- Leukocyte transendothelial migration (map04670)

Functional classification
- KEGG Orthology (KO) > Brite Hierarchies > Protein families: metabolism > Protein kinases
- Enzymes > 2. Transferases > 2.7  Transferring phosphorus-containing groups > 2.7.10  Protein-tyrosine kinases > 2.7.10.2  non-specific protein-tyrosine kinase
- Protein kinases > Non-receptor tyrosine kinases > TEC family

Genes in model organisms
- Homo sapiens (human): TXK
- Mus musculus (house mouse): Txk
- Rattus norvegicus (rat): Txk

Cross-references
- GO: 0004715

References
- Haire RN et al. TXK, a novel human tyrosine kinase expressed in T cells shares sequence identity with Tec family kinases and maps to 4p12. Hum Mol Genet 3:897-901 (1994) PMID:7951233
